NME3: pathway-derived functional interactions
Reactome functional interaction network. Organism: Homo sapiens.

NME3 is acted on by [expression control] TFAP2A.
NME3 is functionally linked, without direction, to [same complex] NME1.